vinylacetyl-CoA Delta-isomerase
Rhea reaction RHEA:10572

Enzyme classification: EC 5.3.3.3, vinylacetyl-CoA Delta-isomerase
Equation: vinylacetyl-CoA = (2E)-butenoyl-CoA
Left side:
- vinylacetyl-CoA [vinylacetyl-CoA(4−)]: CHEBI:57396; formula C25H36N7O17P3S, charge -4; SMILES C=CCC(=O)SCCNC(=O)CCNC(=O)[C@H](O)C(C)(C)COP(=O)([O-])OP(=O)([O-])OC[C@H]1O[C@@H](n2cnc3c(N)ncnc32)[C@H](O)[C@@H]1OP(=O)([O-])[O-]
Right side:
- (2E)-butenoyl-CoA [crotonoyl-CoA(4−)]: CHEBI:57332; formula C25H36N7O17P3S, charge -4; SMILES C/C=C/C(=O)SCCNC(=O)CCNC(=O)[C@H](O)C(C)(C)COP(=O)([O-])OP(=O)([O-])OC[C@H]1O[C@@H](n2cnc3c(N)ncnc32)[C@H](O)[C@@H]1OP(=O)([O-])[O-]
Reaction SMILES (left to right): C=CCC(=O)SCCNC(=O)CCNC(=O)[C@H](O)C(C)(C)COP(=O)([O-])OP(=O)([O-])OC[C@H]1O[C@@H](N2C=NC3=C2N=CN=C3N)[C@H](O)[C@@H]1OP(=O)([O-])[O-]>>C/C=C/C(=O)SCCNC(=O)CCNC(=O)[C@H](O)C(C)(C)COP(=O)([O-])OP(=O)([O-])OC[C@H]1O[C@@H](N2C=NC3=C2N=CN=C3N)[C@H](O)[C@@H]1OP(=O)([O-])[O-]
Status: approved, chemically balanced.
Gene Ontology function: GO:0050393 vinylacetyl-CoA delta-isomerase activity
Cross-references: KEGG R03031; MetaCyc VINYLACETYL-COA-DELTA-ISOMERASE-RXN

Enzymes curated in Swiss-Prot (1 proteins, 1 organisms):
- Clostridium aminobutyricum: abfD, 4-hydroxybutyryl-CoA dehydratase/vinylacetyl-CoA-Delta-isomerase (P55792; experimental; PMID:8344309)

Literature: PMID:9349, PMID:15496473
